Pathway figure: Metabolic pathway of 5-aminolevulinic acid and mechanism of intracellular protoporphyrin IX accumulation in gastric cancer cells
Paper: Recent advances in photodynamic diagnosis of gastric cancer using 5-aminolevulinic acid. Noriaki Koizumi, et al. World J Gastroenterol. 2016 Jan 21;22(3):1289-1296. PMC4716038, Figure 1
Text mining of the figure suggests these Homo sapiens genes: SLC15A1, ABCG2, ABCB6
